Organism: Klebsiella pneumoniae subsp. pneumoniae (strain ATCC 700721 / MGH 78578)

Member: Glycerol-3-phosphate dehydrogenase [NAD(P)+], gene gpsA (KPN78578_39130), UniProt A6TFK3, EC 1.1.1.94
  dihydroxyacetone phosphate + NADH + H(+) => sn-glycerol 3-phosphate + NAD(+) [RHEA:11092]
  dihydroxyacetone phosphate + NADPH + H(+) => sn-glycerol 3-phosphate + NADP(+) [RHEA:11096]
  Location: Cytoplasm
  Function: Catalyzes the reduction of the glycolytic intermediate dihydroxyacetone phosphate (DHAP) to sn-glycerol 3-phosphate (G3P), the key precursor for phospholipid synthesis.
  Evidence for the pathway: by sequence model

Pathway: glycerophospholipid metabolism (membrane lipid metabolism) in Klebsiella pneumoniae subsp. pneumoniae (strain ATCC 700721 / MGH 78578).
